Reactions and enzymes of one metabolic pathway
1. geranylgeranyl diphosphate + H2O = alpha-cembratriene-ol + diphosphate
   enzyme:  (EC 4.2.3)
   note: natural substrates
   ids: MetaCyc RXN18C3-20
2. geranylgeranyl diphosphate + H2O = beta-cembratriene-ol + diphosphate
   enzyme:  (EC 4.2.3)
   note: natural substrates
   ids: MetaCyc RXN18C3-21
3. alpha-cembratriene-ol + dioxygen + NADPH + H+ = alpha-cembratriene-4,6-diol + H2O + NADP+
   enzyme:  (EC 1.14.13)
   note: natural substrates
   ids: MetaCyc RXN18C3-22
4. alpha-cembratriene-ol + dioxygen + NADH + H+ = alpha-cembratriene-4,6-diol + H2O + NAD+
   enzyme:  (EC 1.14.13)
   note: natural substrates
   ids: MetaCyc RXN18C3-22_WOP
5. beta-cembratriene-ol + dioxygen + NADPH + H+ = beta-cembratriene-4,6-diol + H2O + NADP+
   enzyme:  (EC 1.14.13)
   note: natural substrates
   ids: MetaCyc RXN18C3-23
6. beta-cembratriene-ol + dioxygen + NADH + H+ = beta-cembratriene-4,6-diol + H2O + NAD+
   enzyme:  (EC 1.14.13)
   note: natural substrates
   ids: MetaCyc RXN18C3-23_WOP
Gene names in square brackets are Swiss-Prot proteins with that EC number.

Pathway: cembratrienediol biosynthesis (MetaCyc pathway; reactions matched in BKMS-react)